Organism: Bacillus pumilus (strain SAFR-032)

Sub-pathway: succinate from succinyl-CoA (ligase route)
Step 1 of 1: Succinate--CoA ligase [ADP-forming] subunit beta, gene sucC (BPUM_1507), UniProt A8FD73, EC 6.2.1.5
  succinyl-CoA + ADP + phosphate => succinate + ATP + CoA [RHEA:17661]
  succinyl-CoA + GDP + phosphate => GTP + succinate + CoA [RHEA:22120]
  Cofactors: Mg(2+)
  Function: Succinyl-CoA synthetase functions in the citric acid cycle (TCA), coupling the hydrolysis of succinyl-CoA to the synthesis of either ATP or GTP and thus represents the only step of substrate-level phosphorylation in the TCA. The beta subunit provides nucleotide specificity of the enzyme and binds the substrate succinate, while the binding sites for coenzyme A and phosphate are found in the alpha subunit.
  Evidence for the pathway: by sequence model

Pathway: tricarboxylic acid cycle (carbohydrate metabolism) in Bacillus pumilus (strain SAFR-032).
